CYP51A1 (Lanosterol 14-alpha demethylase, Q16850), Homo sapiens
============================================================

Lipid metabolism enzyme curated in SwissLipids (SLP:000001162). Curated reactions: 2.

1. 2 H+ + 3 NADPH + 3 O2 + lanosterol => 4,4-dimethyl-5alpha-cholesta-8,14,24-trien-3beta-ol + 4 H2O + formate + 3 NADP+ (RHEA:25287)
2. 2 H+ + 24,25-dihydrolanosterol + 3 O2 + 3 NADPH => 4 H2O + formate + 4,4-dimethyl-8,14-cholestadien-3beta-ol + 3 NADP+ (RHEA:45961)